Pathway figure: SOX3-SPP1/PI3K/AKT pathway regulation in proliferation and apoptosis of KGN cells
Paper: SOX3 facilitates granulosa cell proliferation and suppresses cell apoptosis through modulating PI3K/AKT pathway by targeting SPP1. Rui Cai, et al. Cell Mol Life Sci. 2025 Dec;82(1). PMC12209067, F7
Candidate Homo sapiens genes, from OCR of the figure and alias matching: SOX3, SPP1, CXXC1, SGPP1, PIK3CA, PIK3CB, PIK3CD, PIK3CG, PIK3R3, PIK3R4, PIK3R5, PIK3R6, PIK3R1, PIK3R2, AKT1, AKT2, AKT3

Caption: Schematic diagram of SOX3-SPP1/PI3K/AKT pathway regulation in proliferation and apoptosis of KGN cells. SOX3 binds to SPP1 promoter and activates SPP1, which is an upstream factor of PI3K/AKT signaling pathway, then facilitates the phosphorylation of PI3K and AKT, and upregulates PI3K/AKT pathway ultimately. Activation of PI3K/AKT pathway promotes KGN cell proliferation and suppresses cell apoptosis
